Regulon: LtbR regulon
Organism: Arthrobacter sp. FB24
Source: RegPrecise 3
Regulator type: Transcription factor
Regulation mode: repressor
Size: 4 genes in 3 operons
Method: comparative genomics reconstruction; positions are relative to the first gene's start codon
Biological process: Leucine biosynthesis
Regulator family: IclR
Regulator locus tag: Arth_2520
Regulog: LtbR - Micrococcineae

Regulated operons:
Operon PF00324
  Site: CGTCTCACTATCCGGGATA at -96 (score 4.7)
  PF00324 (Arth_3085): Predicted amino acid permease
Operon ltbR
  Site: CATCTCAGATATTGAGACG at -32 (score 5.6)
  ltbR (Arth_2520): Leucine and tryptophan biosynthesis transcriptional regulator LtbR, IclR family
Operon leuC-leuD
  Site: CGTCTCAATATCTGAGATG at -99 (score 5.6)
  leuC (Arth_2519): 3-isopropylmalate dehydratase large subunit (EC 4.2.1.33)
  leuD (Arth_2518): 3-isopropylmalate dehydratase small subunit (EC 4.2.1.33)
